A drug

## Properties
* Formula: C22H28N6O3S. CH4SO3
* Exact mass: 552.1825
* Mol weight: 552.67

## Efficacy
* Antiviral, Reverse transcriptase inhibitor

## Diseases
* HIV-1 infection

## Targets
* HIV-1 reverse transcriptase

## Pathways of the targets
* Viral genome structure (ko03230)
* Viral replication (ko03240)
* Viral life cycle - HIV-1 (ko03250)

## Metabolism
* Enzyme: CYP3A

## Interactions
* CYP inhibition: CYP3A

## Class
* Antiviral
* DG01889  Non-nucleoside reverse transcriptase inhibitor (NNRTI)
* DG03107  Anti-HIV agent
* DG01656  HIV reverse transcriptase inhibitor
* Metabolizing enzyme substrate
* DG01633  CYP3A/CYP3A4 substrate
* Metabolizing enzyme inhibitor
* DG02852  CYP3A/CYP3A4 inhibitor

This drug is Delavirdine mesylate (USAN).
KEGG drug D00895
Also called: Delavirdine mesilate (JAN); Rescriptor (TN)

## Classification
* Anatomical Therapeutic Chemical (ATC) classification > J ANTIINFECTIVES FOR SYSTEMIC USE > J05 ANTIVIRALS FOR SYSTEMIC USE > J05A DIRECT ACTING ANTIVIRALS > J05AG Non-nucleoside reverse transcriptase inhibitors > J05AG02 Delavirdine
* Drug groups > Antiviral > DG01889  Non-nucleoside reverse transcriptase inhibitor (NNRTI) > DG00662  Delavirdine
* Drug groups > Antiviral > DG03107  Anti-HIV agent > DG01656  HIV reverse transcriptase inhibitor > DG00662  Delavirdine
* Drug groups > Metabolizing enzyme substrate > DG01633  CYP3A/CYP3A4 substrate > DG00662  Delavirdine
* Drug groups > Metabolizing enzyme inhibitor > DG02852  CYP3A/CYP3A4 inhibitor > DG00662  Delavirdine
* Antimicrobials > Antivirals > Genome replication inhibitor > HIV reverse transcriptase inhibitor
* New drug approvals in Japan [br08318.html] > Drugs with new active ingredients
* Drug metabolizing enzymes and transporters [br08309.html] > Drug metabolizing enzymes

## Comment
* Same as: C08087
* ATC code: J05AG02
* Chemical structure group: DG00662

## Cross-references
* CAS: 147221-93-0
* PubChem: 7847959
* ChEBI: 4379
* LigandBox: D00895
* NIKKAJI: J588.363F
